Rad51c (MGI:MGI:2150020)
GO-CAM causal activity model. Organism: Mus musculus.

Annotated activities:
- Rad51c has crossover junction DNA endonuclease activity [PMID 17312021]
- Rad51c acts causally upstream of or within spermatogenesis [PMID 17312021]
- Rad51c acts causally upstream of or within female meiosis sister chromatid cohesion [PMID 17312021]
- Rad51c acts causally upstream of or within reciprocal meiotic recombination [PMID 17312021]
- Rad51c acts causally upstream of or within male meiosis I [PMID 17312021]
- Rad51c has protein binding; input Rad51d [PMID 19327148]
- Rad51c has protein binding; input Q9EP87 [PMID 19327148]
Other statements:
- Rad51c (located in nucleus (part of fibroblast)) [PMID 19327148]
- Rad51c (part of Holliday junction resolvase complex) [PMID 17312021]